general secretion pathway protein J PilD-dependent protein PddD (xcpW, PA3098); also called pddD

Organism: Pseudomonas aeruginosa PAO1
Location: Cytoplasmic Membrane
General function: protein secretion by the type II secretion system
Specific function: protein transporter activity

Gene Ontology:
Component: type II protein secretion system complex
Function: protein transporter activity
Process: protein secretion by the type II secretion system